Regulon: EAR riboswitch regulon
Species: Bacillus subtilis 168
Database: SubtiWiki

Activated targets (15):
- epsN (BSU_34230), UDP-2,6-dideoxy 2-acetamido 4-keto glucose aminotransferase: processive antitermination
- epsD (BSU_34340), UDP-GlcNAc-dependent N-acetyl glucosamine transferase: processive antitermination
- epsM (BSU_34240), UDP-2,4,6-trideoxy-2-acetamido-4-amino glucose acetyltransferase: processive antitermination
- epsJ (BSU_34280), UDP-N-acetyl-glucosamine transferase: processive antitermination
- epsO (BSU_34220), unknown: processive antitermination
- epsE (BSU_34330), glycosyltransferase, inhibitor of motility: processive antitermination
- epsC (BSU_34350), UDP-N-acetylglucosamine 4,6-dehydratase: processive antitermination
- epsK (BSU_34265), poly-N-acetylglucosamine exporter: processive antitermination
- epsI (BSU_34290), glycosyltransferase: processive antitermination
- epsB (BSU_34360), protein tyrosine kinase: processive antitermination
- epsH (BSU_34300), undecaprenyl (UnDP) priming UDP-N-acetyl-glucosamine transferase: processive antitermination
- epsG (BSU_34310), unknown: processive antitermination
- epsL (BSU_34250), phosphoglycosyl transferase: processive antitermination
- epsF (BSU_34320), unknown: processive antitermination
- epsA (BSU_34370), unknown: processive antitermination
